Reaction: trans-2-C14-CoA (MNXM5955) + H2O (WATER) = 3-hydroxy-C14-CoA (MNXM6804)
Not balanced or not checked.
Compounds:
- trans-2-C14-CoA (MNXM5955; seedM:cpd16832)
- H2O (WATER; mnx:WATER), H2O, charge 0, SMILES [H]O[H]
- 3-hydroxy-C14-CoA (MNXM6804; seedM:cpd16769)

The same reaction in each source database:
- ModelSEED: H2O + trans-2-C14-CoA = 3-hydroxy-C14-CoA

Names: Acyl-coenzyme A oxidase; FOX1_3

Source identifiers: ModelSEED rxn12959
MetaNetX MNXR151613
